Organism: Aliarcobacter butzleri (strain RM4018) (Arcobacter butzleri)

Member: Thiazole synthase, gene thiG (Abu_0168), UniProt A8ER78, EC 2.8.1.10
  [ThiS sulfur-carrier protein]-C-terminal-Gly-aminoethanethioate + 2-iminoacetate + 1-deoxy-D-xylulose 5-phosphate = [ThiS sulfur-carrier protein]-C-terminal Gly-Gly + 2-[(2R,5Z)-2-carboxy-4-methylthiazol-5(2H)-ylidene]ethyl phosphate + 2 H2O + H(+) [RHEA:26297]
  Location: Cytoplasm
  Function: Catalyzes the rearrangement of 1-deoxy-D-xylulose 5-phosphate (DXP) to produce the thiazole phosphate moiety of thiamine. Sulfur is provided by the thiocarboxylate moiety of the carrier protein ThiS. In vitro, sulfur can be provided by H(2)S.
  Evidence for the pathway: by sequence model

Pathway: thiamine diphosphate biosynthesis (cofactor biosynthesis) in Aliarcobacter butzleri (strain RM4018) (Arcobacter butzleri).
